Organism: Thermoplasma volcanium (strain ATCC 51530 / DSM 4299 / JCM 9571 / NBRC 15438 / GSS1)

Sub-pathway: (R)-mevalonate from acetyl-CoA
Step 2 of 3: Hydroxymethylglutaryl-CoA synthase, gene TV0132, UniProt Q97CG9, EC 2.3.3.10
  acetoacetyl-CoA + acetyl-CoA + H2O => (3S)-3-hydroxy-3-methylglutaryl-CoA + CoA + H(+) [RHEA:10188]
  Function: Catalyzes the condensation of acetyl-CoA with acetoacetyl-CoA to form 3-hydroxy-3-methylglutaryl-CoA (HMG-CoA). Functions in the mevalonate (MVA) pathway leading to isopentenyl diphosphate (IPP), a key precursor for the biosynthesis of isoprenoid compounds that are building blocks of archaeal membrane lipids.
  Evidence for the pathway: by sequence model

Pathway: (R)-mevalonate biosynthesis (metabolic intermediate biosynthesis) in Thermoplasma volcanium (strain ATCC 51530 / DSM 4299 / JCM 9571 / NBRC 15438 / GSS1).
